EPHA2 (Homo sapiens): relations recorded in Comparative Toxicogenomics Database
This database curates links between chemicals and genes. Its gene-to-gene pairs are inferred by rule, often only because both genes are linked to the same chemical, so the cited papers may not show a direct effect.

EPHA2 has its expression controlled by NAT10 [PMID 35877022]; NOG [PMID 27188386]; TP53 [PMID 11641774, 15016801].
EPHA2 has its state changed by EFNA1; SLCO1B1 [PMID 16534140, 21479221, 22022402, 22529030, 23489211]; SLCO1B3 [PMID 16534140, 21479221, 22529030, 23489211]; SULT2A1 [PMID 21479221, 22529030, 23489211].
EPHA2 is affected by 2,3,7,8-tetrachlorodibenzodioxine [PMID 19933214, 20106945, 21632981, 21889950, 23152189, 33387578 and 1 more]; 3,3',5,5'-tetrabromobisphenol A [PMID 36126549]; 5-aza-2'-deoxycytidine [PMID 17630775]; 5-fluorouracil; Arsenic [PMID 25304211, 32525701]; Delta(9)-tetrahydrocannabinol [PMID 29691375]; Licochalcone B [PMID 33647349]; N(alpha)-methyl-L-tryptophan [PMID 22595364, 31054353]; N-Nitrosopyrrolidine [PMID 32234424]; N-methyl-4-phenylpyridinium [PMID 24810058, 32870474]; Silver [PMID 26014281, 26551752, 28959546]; Zinc deficiency [PMID 18593933]; aflatoxin B1 [PMID 20106945, 21632981, 27153756, 30157460, 32234424]; aldehyde [PMID 25014914]; antimonite [PMID 32076005]; aristolochic acid A [PMID 33212167]; arsenite(3-) [PMID 32076005]; atrazine [PMID 22378314]; benzo[a]pyrene [PMID 20106945, 21569818, 21632981, 22316170, 22610609, 26238291 and 1 more]; benzo[a]pyrene diol epoxide I [PMID 19150397]; bexarotene [PMID 17178900]; bisphenol A [PMID 29275510, 36126549]; butan-1-ol [PMID 29432896]; butanal [PMID 26079696]; cadmium dichloride [PMID 19010381, 26472689].
EPHA2 is affected by caffeine [PMID 35688186]; carbamazepine [PMID 25979313]; cholanic acid [PMID 22529030]; copper(II) sulfate [PMID 19549813]; crocidolite asbestos [PMID 18687144]; cyclosporin A [PMID 20106945, 25562108]; dorsomorphin [PMID 27188386]; doxorubicin [PMID 16900372, 29803840]; entinostat [PMID 32870474]; hydrogen peroxide [PMID 20044591]; iron dichloride [PMID 35984750]; ivermectin [PMID 32959892]; leflunomide [PMID 28988120]; lithocholic acid [PMID 21479221, 22529030, 23489211]; mercury dibromide [PMID 27188386]; methylmercury chloride [PMID 23179753, 26272509, 27188386, 28001369]; mitomycin C [PMID 12760830]; nickel atom [PMID 25583101]; nickel subsulfide [PMID 12760830]; p-chloromercuribenzoic acid [PMID 27188386]; paracetamol [PMID 18544908, 29067470, 33387578]; pentanal [PMID 26079696]; perfluorononanoic acid [PMID 32588087]; perfluorooctanoic acid [PMID 26879310]; phenylmercury acetate [PMID 26272509, 27188386].
EPHA2 is affected by ponatinib [PMID 19878872, 21561767]; propanal [PMID 26079696]; prothioconazole [PMID 35048155]; quercetin [PMID 21632981, 35688186]; rotenone [PMID 32870474]; silicon dioxide [PMID 25895662]; sodium arsenite [PMID 12760830, 29301061]; sodium dichromate [PMID 12760830]; temozolomide [PMID 31758290]; testosterone [PMID 33359661]; triadimefon [PMID 21251949]; valproic acid [PMID 25979313, 26072468].
EPHA2 is in a complex with EFNA1.